Glycan: (Gal)2 (GalNAc)1
KEGG glycan G12420

## Properties
Mass: 545.5
Composition: (Gal)2 (GalNAc)1

## Cross-references
CCSD
GlyTouCan: G42829MO
JCGGDB: JCGG-STR016007
